Organism: Escherichia coli K-12 MG1655
Source: CoryneRegNet 7

Activated targets (8):
Operon starting at b3939
  - metL (b3940), fused aspartate kinase/homoserine dehydrogenase 2: experimental (RegulonDB)
  - metB (b3939), O-succinylhomoserine(thiol)-lyase/O-succinylhomoserine lyase: experimental (RegulonDB)
Operon starting at b0733
  - cydA (b0733), cytochrome bd-I subunit 1: experimental (RegulonDB)
  - cydB (b0734), cytochrome bd-I subunit 2: experimental (RegulonDB)
Operon starting at b0199
  - metN (b0199), L-methionine/D-methionine ABC transporter ATP binding subunit: experimental (RegulonDB)
  - metQ (b0197), L-methionine/D-methionine ABC transporter membrane anchored binding protein: experimental (RegulonDB)
  - metI (b0198), L-methionine/D-methionine ABC transporter membrane subunit: experimental (RegulonDB)
Operon starting at b2764
  - cysH (b2762), phosphoadenosine phosphosulfate reductase: experimental (RegulonDB)

Repressed targets (5):
Operon starting at b4291
  - fecC (b4289), ferric citrate ABC transporter membrane subunit FecC: experimental (RegulonDB)
  - fecB (b4290), ferric citrate ABC transporter periplasmic binding protein: experimental (RegulonDB)
  - fecE (b4287), ferric citrate ABC transporter ATP binding subunit: experimental (RegulonDB)
  - fecD (b4288), ferric citrate ABC transporter membrane subunit FecD: experimental (RegulonDB)
  - fecA (b4291), ferric citrate outer membrane transporter: experimental (RegulonDB)

Regulon: hypT regulon
Regulator gene: b4327, DNA-binding transcriptional dual regulator HypT
